MNXR186037: Delta(3)-Delta(2)-enoyl-CoA isomerase

Reaction: 3-decynoyl-N-acetylcysteamine (MNXM36391) = (2Z,3Z)-deca-2,3-dienoyl-N-acetylcysteamine (MNXM818486)
Mass and charge balanced.
Compounds:
- 3-decynoyl-N-acetylcysteamine (MNXM36391; metacycM:CPD0-1306), C14H23NO2S, charge 0, SMILES CCCCCCC#CCC(=O)N(CCS)C(C)=O
- (2Z,3Z)-deca-2,3-dienoyl-N-acetylcysteamine (MNXM818486; metacycM:CPD-20047), C14H23NO2S, charge 0, SMILES CCCCCCC=C=CC(=O)N(CCS)C(C)=O
EC numbers: 5.3.3.8 (Delta(3)-Delta(2)-enoyl-CoA isomerase)

The same reaction in each source database:
- MetaCyc RXN-18751: (2Z,3Z)-deca-2,3-dienoyl-N-acetylcysteamine <=> 3-decynoyl-N-acetylcysteamine
- ModelSEED rxn44985: (2Z,3Z)-deca-2,3-dienoyl-N-acetylcysteamine = 2,3-decadienoyl-N-acetylcysteamine
